EC 2.1.3.2: aspartate carbamoyltransferase (BRENDA) (part 4 of 6)
Reaction: Carbamoyl phosphate + L-aspartate = phosphate + N-Carbamoyl-L-aspartate

Protein in Methanocaldococcus jannaschii: pyrB (Q58976) [Hack 2000, Vitali 2008a, Vitali 2000, Vitali 2008b]; studied in [Neelon 2005]; pyrI (Q58801), pyrB (Q58976) (pyrI (Q58801): regulatory subunit; pyrB (Q58976): catalytic subunit trimer) [Vitali 2012]
Natural substrates and products in Methanocaldococcus jannaschii: carbamoylphosphate + L-aspartate -> phosphate + N-carbamoyl-L-aspartate [Hack 2000]; L-aspartate + carbamoyl phosphate -> phosphate + N-carbamoyl-L-aspartate [Vitali 2012]; carbamoyl phosphate + L-aspartate -> phosphate + N-carbamoyl-L-aspartate (the enzyme catalyzes the first step in the pyrimidine biosynthetic pathway) [Vitali 2000]
Substrates and products in Methanocaldococcus jannaschii: carbamoyl phosphate + L-aspartate -> phosphate + N-carbamoyl-L-aspartate [Hack 2000, Neelon 2005, Vitali 2000]
KM in Methanocaldococcus jannaschii: 10.9 mM for L-aspartate (at 55°C) [Hack 2000]; 18.2 mM for L-aspartate (at 37°C) [Hack 2000]; 34.6 mM for L-aspartate (at 25°C) [Hack 2000]; 40.4 mM for L-aspartate (at 15°C) [Hack 2000]; 88 mM for Carbamoyl phosphate (at 25°C) [Hack 2000]; 162 mM for Carbamoylphosphate (at 37°C) [Hack 2000]
Function in Methanocaldococcus jannaschii: physiological function (the enzyme catalyzes the first step in the pyrimidine biosynthetic pathway) [Vitali 2000]
Subunits in Methanocaldococcus jannaschii: x * 37000 + x * 17000, most probably a dodecamer, SDS-PAGE [Hack 2000]; trimer [Neelon 2005, Vitali 2000]; trimer (crystals of the catalytic subunit in an orthorhombic crystal form contain four crystallographically independent trimers which associate in pairs to form stable staggered complexes. Each subunit has a sulfate in the central channel. The catalytic subunits in these complexes show flexibility, with the elbow angles of the monomers differing by up to 7.4° between crystal forms. There is also flexibility in the relative orientation of the trimers around their threefold axis in the complexes, with a difference of 4° between crystal forms) [Vitali 2008b]
Molecular weight in Methanocaldococcus jannaschii: 17000 Da (x * 37000 + x * 17000, most probably a dodecamer, SDS-PAGE) [Hack 2000]; 32000 Da (regulatory subunit, gel filtration) [Hack 2000]; 37000 Da (x * 37000 + x * 17000, most probably a dodecamer, SDS-PAGE) [Hack 2000]; 129000 Da (catalytic subunit, gelfiltration) [Hack 2000]
Temperature optimum in Methanocaldococcus jannaschii: 55 °C (assay at) [Neelon 2005]
Thermal stability in Methanocaldococcus jannaschii: 75 °C (catalytic subunit looses 25% activity after 60 min) [Hack 2000]; 95 °C (30 min, stable in solutes, but large loss of secondary structure in absence of solutes, the loss is enhanced in presence of KCl, NaCl, or K+-glutamate, glycine and sucrose are thermoprotective) [Neelon 2005]; 100 °C (30 min, stable in solutes, but loss of 41% of secondary structure in absence of solutes, the loss is enhanced in presence of KCl, NaCl, or K+-glutamate, glycine and sucrose are thermoprotective) [Neelon 2005]
Crystal structure in Methanocaldococcus jannaschii: sitting drop method, crystal structure of the catalytic trimer [Vitali 2008a]; catalytic chain in the presence of the regulatory chain in the hexagonal space group P6322, with one monomer per asymmetric unit, sitting drop vapor diffusion method, mixing of 0.0013 protein-ligand solution, containing 11 mg/ml protein in 50 mM Tris, pH 8.3, 150 mM NaCl, 2 mM BME, 0.05 mM zinc acetate, with 0.001 ml of reservoir solution containing 2.0 M ammonium sulfate, 0.2 M potassium sodium tartrate tetrahydrate, 0.1 M sodium citrate tribasic dihydrate, pH 5.6, or 2.0 M ammonium sulfate, 0.2 M potassium sodium tartrate tetrahydrate, 0.1 M Tris-HCl, pH 7.5, 22°C, X-ray diffraction structure determination and analysis at 2.50 A resolution, molecular replacement [Vitali 2012]; crystals are grown at 295 K by the sitting-drop method from reservoirs containing 2.0 M ammonium sulfate and 5% 2-propanol. The catalytic trimer is crystallized in space group R32, with unit-cell parameters a = b = 265.3, c = 195.5 A and two trimers in the asymmetric unit. Its structure is determined using molecular replacement and Patterson methods [Vitali 2000]; crystals of the catalytic subunit in an orthorhombic crystal form contain four crystallographically independent trimers which associate in pairs to form stable staggered complexes. Each subunit has a sulfate in the central channel. The catalytic subunits in these complexes show flexibility, with the elbow angles of the monomers differing by up to 7.4° between crystal forms. There is also flexibility in the relative orientation of the trimers around their threefold axis in the complexes, with a difference of 4° between crystal forms [Vitali 2008b]
Cloning in Methanocaldococcus jannaschii: expression of the catalytic trimer in Escherichia coli strain EK1911, which has a deletion in the pyrBI region of the chromosome and contains plasmids pEK406 coding for the Methanococcus jannaschii ATCase catalytic chain and pSJS1240 [Vitali 2012]; expression of the regulatiry subunit in Escherichia coli ATCase-deficient derivative strain C600 which contains T7 RNA polymerase gene under lacUV5 control as a lambda lysogen [Vitali 2012]
Purification in Methanocaldococcus jannaschii: heat, Q-Sepharose, Phenyl-Sepharose [Hack 2000]
Names used in Methanocaldococcus jannaschii: aspartate transcarbamoylase [Neelon 2005, Vitali 2012, Vitali 2000, Vitali 2008b]; ATCase [Neelon 2005, Vitali 2012, Vitali 2000, Vitali 2008b]; MJ1581 (locus name) [Vitali 2008b]

Protein in Aquifex aeolicus: expression in Escherichia coli [Purcarea 2003]; pyrB (O66726) (pyrB (O66726): in noncovalent association with dihydroorotase, possible model for the mammalian polypeptide chain CPSase/ATCase/DHOase during pyrimidine biosynthesis) [Zhang 2009]; studied in [Evans 2014]
Natural substrates and products in Aquifex aeolicus: carbamoyl phosphate + L-aspartate -> phosphate + N-carbamoyl-L-aspartate [Evans 2014]
Substrates and products in Aquifex aeolicus: carbamoyl phosphate + L-aspartate -> phosphate + N-carbamoyl-L-aspartate [Purcarea 2003]
Inhibitors (-) in Aquifex aeolicus: N-phosphonacetyl-L-aspartate (binding of the bisubstrate analogue N-phosphonacetyl-L-aspartate to the aspartate transcarbamoylase subunit inhibits the activity of the distal dihydroorotase subunit) [Evans 2014]
Ki in Aquifex aeolicus: 0.000000621 mM for N-phosphonacetyl-L-aspartate (pH and temperature not specified in the publication) [Evans 2014]
KM in Aquifex aeolicus: 0.55 mM for Carbamoyl phosphate (pH 8.0, 37°C) [Purcarea 2003]; 1 mM for L-aspartate (pH 8.0, 37°C) [Purcarea 2003]; 1.12 mM for L-aspartate (pH 8.0, 75°C) [Purcarea 2003]; 1.26 mM for Carbamoyl phosphate (pH 8.0, 75°C) [Purcarea 2003]; Michaelis-Menten kinetics [Evans 2014]
kcat in Aquifex aeolicus: 5.6 s-1 for L-aspartate (pH 8.0, 37°C) [Purcarea 2003]; 41.7 s-1 for L-aspartate (pH 8.0, 75°C) [Purcarea 2003]
Function in Aquifex aeolicus: metabolism (aspartate transcarbamoylase and dihydroorotase, enzymes that catalyze the second and third step in de novo pyrimidine biosynthesis, are associated in dodecameric complexes in Aquifex aeolicus and many other organisms, intersubunit communication in the dihydroorotase-aspartate transcarbamoylase complex of Aquifex aeolicus, overview. The architecture of the dodecamer is ideally suited to channel the intermediate, carbamoyl aspartate from its site of synthesis on the ATC subunit to the active site of dihydroorotase, which catalyzes the next step in the pathway, because both reactions occur within a large, internal solvent-filled cavity. The apparent second-order rate constant (kcat/Km) of ATC is 7.0fold greater than that of dihydroorotase) [Evans 2014]; the dihydroorotase loop A that binds between the two ATC domains is an allosteric or noncompletive ATC inhibitor with Ki 5 of 0.022 mM, loop A is an important component of the functional linkage between the enzymes. modeling, overview [Evans 2014]
Variants in Aquifex aeolicus: in noncovalent association with dihydroorotase, possible model for mammalian polypeptide chain CPSase/ATCase/DHOase during pyrimidine biosynthesis [Zhang 2009]
Subunits in Aquifex aeolicus: channeling and transient complex formation between enzyme and carbamoyl phosphate synthetase [Purcarea 2003]; trimer (3 * 37000, SDS-PAGE, recombinant enzyme with His-tag, 3 * 33557, calculated) [Purcarea 2003]; hexamer (noncovalent association with dihydroorotase) [Zhang 2009]; dodecamer (CAD enzyme complex including the aspartate transcarbamoylase. The Aquifex aeolicus DHO-ATC dodecameric complex consists of two trimeric ATC subunits and three DHO dimers. ATC is a trimer consisting of a carbamoyl phosphate binding domain and an aspartate binding domain) [Evans 2014]
Molecular weight in Aquifex aeolicus: 33557 Da (3 * 37000, SDS-PAGE, recombinant enzyme with His-tag, 3 * 33557, calculated) [Purcarea 2003]; 37000 Da (3 * 37000, SDS-PAGE, recombinant enzyme with His-tag, 3 * 33557, calculated) [Purcarea 2003]; 112800 Da (gel filtration) [Purcarea 2003]
Thermal stability in Aquifex aeolicus: 80 °C (stable up to) [Purcarea 2003]; 87 °C (5 min, 50% inactivation) [Purcarea 2003]
Crystal structure in Aquifex aeolicus: complex of aspartate transcarbamoylase and dihydroorotase [Zhang 2009]; noncovalent hexamer of dihydroorotase and ATCase, to 2.3 A resolution. The structure has citrate, bound to the active sites of both enzymes.Six DHO and six ATC chains form a hollow dodecamer, in which the 12 active sites face an internal reaction chamber that is approximately 60 A in diameter and connected to the cytosol by narrow tunnels. The entrances and the interior of the chamber are both electropositive, which suggests that the architecture of this nanoreactor modifies the kinetics of the bisynthase, not only by steric channeling but also by preferential escape of the product, dihydroorotase [Zhang 2009]
Cloning in Aquifex aeolicus: expression in Escherichia coli [Purcarea 2003]; expression in Escherichia coli strain BL21 [Zhang 2009]
Purification in Aquifex aeolicus: recombinant enzyme [Purcarea 2003]
Names used in Aquifex aeolicus: aspartate transcarbamoylase [Zhang 2009, Evans 2014]; ATC [Evans 2014]

Protein in Sulfolobus acidocaldarius: pyrB (Q55338) (pyrB (Q55338): catalytic subunit PyrB) [Durbecq 1999]; studied in [De Vos 2004, De Vos 2008]
Natural substrates and products in Sulfolobus acidocaldarius: carbamoylphosphate + L-aspartate -> phosphate + N-carbamoyl-L-aspartate [Durbecq 1999]
Substrates and products in Sulfolobus acidocaldarius: carbamoyl phosphate + L-aspartate -> phosphate + N-carbamoyl-L-aspartate [Durbecq 1999]
Activators (+) in Sulfolobus acidocaldarius: ATP (holoenzyme, catalytic subunits alone are inhibited) [Durbecq 1999]; CTP (holoenzyme, catalytic subunits alone are inhibited) [Durbecq 1999]; GTP (holoenzyme, catalytic subunits alone are inhibited) [Durbecq 1999]; UTP (holoenzyme, catalytic subunits alone are inhibited) [Durbecq 1999]
Inhibitors (-) in Sulfolobus acidocaldarius: ATP (inhibitory effect on the catalytic subunits encoded by the sole pyrB gene. The complete ATCase purified from recombinant Escherichia coli is strongly activated) [Durbecq 1999]; CTP (inhibitory effect on the catalytic subunits encoded by the sole pyrB gene. The complete ATCase purified from recombinant Escherichia coli is strongly activated) [Durbecq 1999]; GTP (inhibitory effect on the catalytic subunits encoded by the sole pyrB gene. The complete ATCase purified from recombinant Escherichia coli is strongly activated) [Durbecq 1999]; UTP (inhibitory effect on the catalytic subunits encoded by the sole pyrB gene. The complete ATCase purified from recombinant Escherichia coli is strongly activated) [Durbecq 1999]
KM in Sulfolobus acidocaldarius: sigmoidal saturation curve for aspartate [Durbecq 1999]; 0.2 mM for Carbamoyl phosphate (holoenzyme) [Durbecq 1999]; 0.6 mM for Carbamoyl phosphate (catalytic subunits) [Durbecq 1999]
Specific activity in Sulfolobus acidocaldarius: 29.95 µmol/min/mg (at 55°C) [Durbecq 1999]
Subunits in Sulfolobus acidocaldarius: dodecamer (6 * 36500 + 6 * 18000, SDS-PAGE) [Durbecq 1999]; C1-R2 type interface between subunits [De Vos 2004]; trimer (crystallization data) [De Vos 2004]
Molecular weight in Sulfolobus acidocaldarius: 18000 Da (6 * 36500 + 6 * 18000, SDS-PAGE) [Durbecq 1999]; 36500 Da (6 * 36500 + 6 * 18000, SDS-PAGE) [Durbecq 1999]; 340000 Da (gel filtration) [Durbecq 1999]; 340000 Da (holoenzyme, gel filtration) [Durbecq 1999]
Thermal stability in Sulfolobus acidocaldarius: 85 °C (no loss of activity after 15 min) [Durbecq 1999]; 90 °C (native and recombinant enzyme, loss of less than 10% activity after 40 min) [Durbecq 1999]
Crystal structure in Sulfolobus acidocaldarius: hanging drop vapour-diffusion technique at 20°C. Tertiary and quaternary structure of the T state ATCase of the enzyme determined by X-ray crystallography to 2.6 A resolution [De Vos 2004]; aspartate carbamoyltransferase in complex with its allosteric activator CTP [De Vos 2008]
Cloning in Sulfolobus acidocaldarius: expression in Escherichia coli [Durbecq 1999]
Names used in Sulfolobus acidocaldarius: ATCase [De Vos 2004, De Vos 2008]

Protein in Mesocricetus auratus: studied in [Coleman 1978, Mori 1978, Swyryd 1974, Grayson 1983]
Natural substrates and products in Mesocricetus auratus: carbamoylphosphate + L-aspartate -> phosphate + N-carbamoyl-L-aspartate [Coleman 1978, Mori 1978, Swyryd 1974, Grayson 1983]
Substrates and products in Mesocricetus auratus: carbamoyl phosphate + L-aspartate -> phosphate + N-carbamoyl-L-aspartate [Coleman 1978, Mori 1978, Swyryd 1974, Grayson 1983]
Inhibitors (-) in Mesocricetus auratus: 4,5-dicarboxy-2-ketopentylphosphonate [Swyryd 1974]; N-(phosphonacetyl)-L-aspartate [Swyryd 1974]; aspartate (at high concentrations) [Grayson 1983]
Ki in Mesocricetus auratus: 0.000001 mM for N-(phosphonacetyl)-L-aspartate [Swyryd 1974]; 0.00001 mM for 4,5-dicarboxy-2-ketopentylphosphonate [Swyryd 1974]; 4.59 mM for L-aspartate (aspartate transcarbamoylase activity domain of the multienzyme complex) [Grayson 1983]; 13.56 mM for L-aspartate (multienzyme complex) [Grayson 1983]
KM in Mesocricetus auratus: 0.004 mM for Carbamoyl phosphate (in crude extracts of fibroblasts) [Swyryd 1974]; 0.009 mM for L-aspartate (multienzyme complex) [Grayson 1983]; 0.02 mM for Carbamoyl phosphate (multienzyme complex and aspartate transcarbamoylase activity domain of the multienzyme complex alone) [Grayson 1983]; 0.0207 mM for Carbamoyl phosphate [Grayson 1983]; 0.021 mM for L-aspartate (aspartate transcarbamoylase activity domain of the multienzyme complex alone) [Grayson 1983]; 0.02134 mM for L-aspartate [Grayson 1983]
kcat in Mesocricetus auratus: 35.9 s-1 for Carbamoyl phosphate (aspartate transcarbamoylase activity domain of the multienzyme complex) [Grayson 1983]; 57.4 s-1 for Carbamoylphosphate (multienzyme complex) [Grayson 1983]; 79.7 s-1 for aspartate (aspartate transcarbamoylase activity domain of the multienzyme complex) [Grayson 1983]; 156 s-1 for L-aspartate (multienzyme complex) [Grayson 1983]
Source tissue in Mesocricetus auratus: cell culture [Coleman 1978]; liver [Mori 1978]; cell culture (simian virus 40 transformed syrian hamster cell line) [Swyryd 1974, Grayson 1983]
Subunits in Mesocricetus auratus: hamster aspartate carbamoyltransferase domain is an oligomer consisting of 2 or 3 identical copies of the 40000 Da proteolytic fragment of CAD, 2 or 3 * 40000, SDS-PAGE [Grayson 1983]
Molecular weight in Mesocricetus auratus: 40000 Da (hamster aspartate carbamoyltransferase domain is an oligomer consisting of 2 or 3 identical copies of the 40000 Da proteolytic fragment of CAD, 2 or 3 * 40000, SDS-PAGE) [Grayson 1983]
Stability in Mesocricetus auratus: dimethylsulfoxid and glycerol are required to stabilize the enzyme [Grayson 1983]
Purification in Mesocricetus auratus: multienzyme complex [Mori 1978]; aspartate transcarbamoylase activity domain of the multienzyme complex [Grayson 1983]

Protein in Mus musculus: studied in [Jacobson 1973, Swyryd 1974, Sato 2015, Balbaa 2016]; Swiss albino [Balbaa 2008]
Reaction and mechanism in Mus musculus: carbamoyl phosphate + L-aspartate = phosphate + N-carbamoyl-L-aspartate (reaction mechanism) [Jacobson 1973]
Natural substrates and products in Mus musculus: carbamoylphosphate + L-aspartate -> phosphate + N-carbamoyl-L-aspartate [Jacobson 1973, Swyryd 1974]; carbamoyl phosphate + L-aspartate -> phosphate + N-carbamoyl-L-aspartate [Balbaa 2016]
Substrates and products in Mus musculus: carbamoyl phosphate + L-aspartate -> phosphate + N-carbamoyl-L-aspartate [Jacobson 1973, Swyryd 1974, Balbaa 2008]
Inhibitors (-) in Mus musculus: N-(Phosphonoacetyl)-L-aspartate [Jacobson 1973, Swyryd 1974]; 2-methylquinazolin-4(3H)-one [Balbaa 2008]; 2-phenyl-1,3-4(H)benzothiazin-4-thione (noncompetitive inhibitor towards both aspartate and carbamoyl phosphate) [Balbaa 2008]; 3-amino-6,8-dibromo-2-methyl-4(3H)-quinazolinone [Balbaa 2008]; 3-amino-6,8-dibromo-2-phenyl-4-(3H)-quinazolinone (noncompetitive) [Balbaa 2008]; Phenobarbital [Balbaa 2016]; Thiobarbituric acid (most potent inhibitor) [Balbaa 2016]; thymidine [Balbaa 2016]
Ki in Mus musculus: Ki-values at varying concentrations of Asp and carbamoyl phosphate [Balbaa 2008]
IC50 in Mus musculus: 0.15 mM for 2-phenyl-1,3-4(H)benzothiazin-4-thione [Balbaa 2008]; 0.18 mM for 3-amino-6,8-dibromo-2-phenyl-4-(3H)-quinazolinone [Balbaa 2008]; 0.2 mM for 2-methylquinazolin-4(3H)-one [Balbaa 2008]; 0.35 mM for 3-amino-6,8-dibromo-2-methyl-4(3H)-quinazolinone [Balbaa 2008]; 0.3 mM for Thiobarbituric acid (pH and temperature not specified in the publication) [Balbaa 2016]
Function in Mus musculus: Rheb binds CAD in a GTP- and effector domain-dependent manner. The region of CAD where Rheb binds is located at the C-terminal region of the carbamoyl-phosphate synthetase domain and not in the dihydroorotase and aspartate transcarbamoylase domains. Rheb stimulated carbamoyl-phosphate synthetase activity of CAD in vitro. CAD binding is more pronounced with Rheb2 than with Rheb1 [Sato 2015]; physiological function (CAD protein, formed by carbamoyl-phosphate synthetase 2, aspartate transcarbamoylase, and dihydroorotase, is a multifunctional enzyme required for the de novo synthesis of pyrimidine nucleotides. Aspartate transcarbamoylase is located at the C-terminal part of CAD, Each activity is coded in a separate domain) [Sato 2015]
Source tissue in Mus musculus: spleen [Jacobson 1973, Swyryd 1974]; cell culture (fibroblast cell line MA-134) [Swyryd 1974]
Post-translational modification in Mus musculus: phosphoprotein (mTOR-dependent phosphorylation occurs at a site located between the dihydroorotase and aspartate transcarbamoylase domains) [Sato 2015]
Names used in Mus musculus: aspartate transcarbamylase [Balbaa 2008, Balbaa 2016]; ATCase [Balbaa 2008, Balbaa 2016]; aspartate transcarbamoylase [Sato 2015]

Protein in Mycolicibacterium smegmatis: studied in [Masood 1988]
Natural substrates and products in Mycolicibacterium smegmatis: carbamoylphosphate + L-aspartate -> phosphate + N-carbamoyl-L-aspartate [Masood 1988]
Substrates and products in Mycolicibacterium smegmatis: carbamoyl phosphate + L-aspartate -> phosphate + N-carbamoyl-L-aspartate [Masood 1988]
Metals and ions in Mycolicibacterium smegmatis: no requirement for any metal ion [Masood 1988]
Inhibitors (-) in Mycolicibacterium smegmatis: Ca2+ [Masood 1988]; HgSO4 [Masood 1988]; iodoacetate [Masood 1988]; Maleate [Masood 1988]; Mn2+ [Masood 1988]; Ni2+ [Masood 1988]; p-hydroxymercuribenzoate [Masood 1988]; phosphate [Masood 1988]; succinate [Masood 1988]; UMP [Masood 1988]; Zn2+ [Masood 1988]
Specific activity in Mycolicibacterium smegmatis: 7900 µmol/min/mg [Masood 1988]
Subunits in Mycolicibacterium smegmatis: dimer (1 * 138000 + 1 * 108000, SDS-PAGE) [Masood 1988]
Molecular weight in Mycolicibacterium smegmatis: 108000 Da (1 * 138000 + 1 * 108000, SDS-PAGE) [Masood 1988]; 138000 Da (1 * 138000 + 1 * 108000, SDS-PAGE) [Masood 1988]; 246000 Da (gel filtration) [Masood 1988]
pH optimum in Mycolicibacterium smegmatis: 7.8 [Masood 1988]
Thermal stability in Mycolicibacterium smegmatis: 45 °C (loss of activity after 10 min, carbamoylphosphate protects) [Masood 1988]
Stability in Mycolicibacterium smegmatis: carbamoyl phosphate protects against thermal denaturation [Masood 1988]; freezing and thawing in 50 mM Tris-HCl buffer, pH 7.4, 1 mM 2-mercaptoethanol has no effect on stability [Masood 1988]
Storage in Mycolicibacterium smegmatis: -20°C, 2 mM carbamoyl phosphate, 1 mM 2-mercaptoethanol, at least a week, no loss of activity [Masood 1988]
Purification in Mycolicibacterium smegmatis: streptomycin sulfate, ammonium sulfate, DE-52 column, Sephadex G-200, aspartate linked CNBr [Masood 1988]

Protein in Pseudomonas putida: biovar B [Santiago 2008]
Substrates and products in Pseudomonas putida: carbamoyl phosphate + L-aspartate -> phosphate + N-carbamoyl-L-aspartate [Santiago 2008]
Inhibitors (-) in Pseudomonas putida: ADP [Santiago 2008]; ATP [Santiago 2008]; diphosphate [Santiago 2008]; GTP [Santiago 2008]; UDP [Santiago 2008]; UMP [Santiago 2008]; UTP [Santiago 2008]
KM in Pseudomonas putida: 0.34 mM for Carbamoyl phosphate (30°C) [Santiago 2008]; 2.96 mM for L-aspartate (30°C) [Santiago 2008]
Specific activity in Pseudomonas putida: 4.5 µmol/min/mg (30°C, presence of 5 mM ATP) [Santiago 2008]; 6 µmol/min/mg (30°C, presence of 5 mM GTP) [Santiago 2008]; 6.1 µmol/min/mg (30°C, presence of 5 mM UTP) [Santiago 2008]; 6.7 µmol/min/mg (30°C, presence of 5 mM ADP) [Santiago 2008]; 6.8 µmol/min/mg (30°C, presence of 5 mM diphosphate) [Santiago 2008]; 8 µmol/min/mg (30°C, presence of 5 mM UDP) [Santiago 2008]; 8.4 µmol/min/mg (30°C, presence of 5 mM UMP) [Santiago 2008]; 9 µmol/min/mg (30°C, presence of 5 mM CTP) [Santiago 2008]; 11.4 µmol/min/mg (30°C, presence of 5 mM CDP) [Santiago 2008]; 11.8 µmol/min/mg (30°C, presence of 5 mM GDP) [Santiago 2008]; 22.3 µmol/min/mg (30°C, presence of 5 mM GMP) [Santiago 2008]; 22.4 µmol/min/mg (30°C, presence of 5 mM AMP) [Santiago 2008]; 25.9 µmol/min/mg (30°C, presence of 5 mM phosphate) [Santiago 2008]; 32.8 µmol/min/mg (30°C, presence of 5 mM CMP) [Santiago 2008]; 35.3 µmol/min/mg (30°C) [Santiago 2008]

Protein in Plasmodium falciparum: ATCase (O15804) [Lunev 2016, Lunev 2018]
Natural substrates and products in Plasmodium falciparum: carbamoyl phosphate + L-aspartate -> phosphate + N-carbamoyl-L-aspartate [Lunev 2016, Lunev 2018]
Inhibitors (-) in Plasmodium falciparum: 1,4,6,7-tetrabromo-2,3-naphthalenediol [Lunev 2018]; 2,3-naphthalenediol (non-competitive inhibitor) [Lunev 2018]; 2-amino-3-naphthol [Lunev 2018]; 2-naphthol [Lunev 2018]; 4-tert-butylcatechol [Lunev 2018]; 6,7-dibromo-2,3-naphthalenediol [Lunev 2018]; 6-bromo-2-naphthol [Lunev 2018]
IC50 in Plasmodium falciparum: 0.0022 mM for 1,4,6,7-tetrabromo-2,3-naphthalenediol (at pH 8.0 and 45°C) [Lunev 2018]; 0.0055 mM for 2,3-naphthalenediol (at pH 8.0 and 45°C) [Lunev 2018]; 0.0146 mM for 6,7-dibromo-2,3-naphthalenediol (at pH 8.0 and 45°C) [Lunev 2018]; 0.016 mM for 2-naphthol (at pH 8.0 and 45°C) [Lunev 2018]; 0.0176 mM for 6-bromo-2-naphthol (at pH 8.0 and 45°C) [Lunev 2018]; 0.031 mM for 4-tert-butylcatechol (at pH 8.0 and 45°C) [Lunev 2018]; 0.185 mM for 2-amino-3-naphthol (at pH 8.0 and 45°C) [Lunev 2018]
Specific activity in Plasmodium falciparum: 0.85 µmol/min/mg (purified mutant enzyme R109A/K138A, at pH 8.0 and 25°C) [Lunev 2016]; 11.04 µmol/min/mg (purified truncated wild type enzyme, at pH 8.0 and 25°C) [Lunev 2016]
Variants in Plasmodium falciparum: R109A/K138A (the mutant shows significantly lower activity compared to the wild type enzyme) [Lunev 2016]
Subunits in Plasmodium falciparum: homotrimer (3 * 43300, calculated from amino acid sequence) [Lunev 2016]
Crystal structure in Plasmodium falciparum: truncated enzyme, hanging drop vapor diffusion method, using 0.2 M sodium sulfate, 5 mM MgSO4, 15% (w/v) PEG 3350 in 0.1 M bis-Tris propane pH 7.5 [Lunev 2016]; full-length enzyme, sitting drop vapor diffusion method, using 0.2 M potassium citrate tribasic monohydrate, 20% (w/v) PEG 3350. Enzyme in complex with 2,3-naphthalenediol, hanging drop vapor diffusion method, 0.1 M bis-Tris propane pH 7.5, 0.2 M Na2SO4, 15% (w/v) PEG 3350 [Lunev 2018]
Cloning in Plasmodium falciparum: expressed in Escherichia coli Rosetta 2 (DE3) pLysS cells [Lunev 2016]
Purification in Plasmodium falciparum: Strep-tag affinity resin column chromatography and Superdex 75 gel filtration [Lunev 2016]
Names used in Plasmodium falciparum: aspartate transcarbamoylase [Lunev 2016, Lunev 2018]; ATC [Lunev 2016, Lunev 2018]

Protein in Pseudomonas aeruginosa: studied in [Jacobson 1973, Vickrey 2002]
Reaction and mechanism in Pseudomonas aeruginosa: carbamoyl phosphate + L-aspartate = phosphate + N-carbamoyl-L-aspartate (reaction mechanism) [Jacobson 1973]
Natural substrates and products in Pseudomonas aeruginosa: carbamoylphosphate + L-aspartate -> phosphate + N-carbamoyl-L-aspartate [Jacobson 1973, Vickrey 2002]
Substrates and products in Pseudomonas aeruginosa: carbamoyl phosphate + L-aspartate -> phosphate + N-carbamoyl-L-aspartate [Jacobson 1973, Vickrey 2002]
Activators (+) in Pseudomonas aeruginosa: N-(Phosphonoacetyl)-L-aspartate (at concentrations below 0.000002 mM, inhibition above) [Vickrey 2002]
Inhibitors (-) in Pseudomonas aeruginosa: CTP [Jacobson 1973, Vickrey 2002]; GTP [Jacobson 1973, Vickrey 2002]; nucleotides [Jacobson 1973]; UTP [Jacobson 1973, Vickrey 2002]; ATP (excess MgCl2 abolishes inhibition) [Vickrey 2002]
KM in Pseudomonas aeruginosa: 0.49 mM for Carbamoyl phosphate [Vickrey 2002]; 2.6 mM for L-aspartate [Vickrey 2002]
Specific activity in Pseudomonas aeruginosa: 450 µmol/min/mg (recombinant enzyme) [Vickrey 2002]
Subunits in Pseudomonas aeruginosa: dodecamer (6 * 45000 + 6 * 36000, SDS-PAGE) [Vickrey 2002]
Molecular weight in Pseudomonas aeruginosa: 300000 Da (100000 Da and 300000 Da isoforms) [Jacobson 1973]; 36000 Da (6 * 45000 + 6 * 36000, SDS-PAGE) [Vickrey 2002]; 45000 Da (6 * 45000 + 6 * 36000, SDS-PAGE) [Vickrey 2002]
pH optimum in Pseudomonas aeruginosa: 8.5 [Vickrey 2002]
pH range in Pseudomonas aeruginosa: 7-8.5 (steep increase in activity until pH 8.5, decrase above) [Vickrey 2002]
Crystal structure in Pseudomonas aeruginosa: hanging drop method, equal volumes of 1 mg/ml enzyme in 100 mM Tris-HCl, pH 8.5 is mixed with 100 mM citrate, pH 5, and 10% 6K polyethylene glycol [Vickrey 2002]
Cloning in Pseudomonas aeruginosa: expression in Escherichia coli [Vickrey 2002]
Purification in Pseudomonas aeruginosa: recombinant enzyme, Ni2+-affinity column [Vickrey 2002]

References:
[Coleman 1978] Coleman, P.F.; Suttle, D.P.; Stark, G.R. Purification of a multifunctional protein bearing carbamyl-phosphate synthase, aspartate transcarbamylase, and dihydroorotase enzyme activities from mutant hamster cells (1978), Methods Enzymol., 51, 121-134.
[Mori 1978] Mori, M.; Tatibana, M. A multienzyme complex of carbamoyl-phosphate synthase (glutamine):aspartate carbamoyltransferase:dihydroorotase (rat ascites hepatoma cells and rat liver) (1978), Methods Enzymol., 51, 111-121.
[Jacobson 1973] Jacobson, G.R.; Stark, G.R. Aspartate transcarbamylases (1973), The Enzymes, 3rd Ed. (Boyer, P. D. , ed. ), 9, 225-308.
[Swyryd 1974] Swyryd, E.A.; Seaver, S.S.; Stark, G.R. N-(phosphonacetyl)-L-aspartate, a potent transition state analog inhibitor of aspartate transcarbamylase, blocks proliferation of mammalian cells in culture (1974), J. Biol. Chem., 249, 6945-6950.
[Grayson 1983] Grayson, D.R.; Evans, D.R. The isolation and characterization of the aspartate transcarbamylase domain of the multifunctional protein, CAD (1983), J. Biol. Chem., 258, 4123-4129.
[Masood 1988] Masood, R.; Venkitasubramanian, T.A. Purification and properties of aspartate transcarbamylase from Mycobacterium smegmatis (1988), Biochim. Biophys. Acta, 953, 106-113.
[Durbecq 1999] Durbecq, V.; Thia-Toong, T.L.; Charlier, D.; Villeret, V.; Roovers, M.; Wattiez, R.; Legrain, C.; Glansdorff, N. Aspartate carbamoyltransferase from the thermoacidophilic archaeon Sulfolobus acidocaldarius cloning, sequence analysis, enzyme purification and characterization (1999), Eur. J. Biochem., 264, 233-241.
[Hack 2000] Hack, E.S.; Vorobyova, T.; Sakash, J.B.; West, J.M.; Macol, C.P.; Herve, G.; Williams, M.K.; Kantrowitz, E.R. Characterization of the aspartate transcarbamoylase from Methanococcus jannaschii (2000), J. Biol. Chem., 275, 15820-15827.
[Vickrey 2002] Vickrey, J.F.; Herve, G.; Evans, D.R. Pseudomonas aeruginosa aspartate transcarbamoylase. Characterization of its catalytic and regulatory properties (2002), J. Biol. Chem., 277, 24490-24498.
[Neelon 2005] Neelon, K.; Schreier, H.J.; Meekins, H.; Robinson, P.M.; Roberts, M.F. Compatible solute effects on thermostability of glutamine synthetase and aspartate transcarbamoylase from Methanococcus jannaschii (2005), Biochim. Biophys. Acta, 1753, 164-173.
[Purcarea 2003] Purcarea, C.; Ahuja, A.; Lu, T.; Kovari, L.; Guy, H.I.; Evans, D.R. Aquifex aeolicus aspartate transcarbamoylase, an enzyme specialized for the efficient utilization of unstable carbamoyl phosphate at elevated temperature (2003), J. Biol. Chem., 278, 52924-52934.
[De Vos 2004] De Vos, D.; Van Petegem, F.; Remaut, H.; Legrain, C.; Glansdorff, N.; Van Beeumen, J.J. Crystal structure of T state aspartate carbamoyltransferase of the hyperthermophilic archaeon Sulfolobus acidocaldarius (2004), J. Mol. Biol., 339, 887-900.
[De Vos 2008] De Vos, D.; Xu, Y.; Aerts, T.; Van Petegem, F.; Van Beeumen, J.J. Crystal structure of Sulfolobus acidocaldarius aspartate carbamoyltransferase in complex with its allosteric activator CTP (2008), Biochem. Biophys. Res. Commun., 372, 40-44.
[Balbaa 2008] Balbaa, M.; Abdel-Megeed, M.; Diab, T.; Mansour, H. Inhibition of mammalian aspartate transcarbamylase by quinazolinone derivatives (2008), J. Enzyme Inhib. Med. Chem., 23, 483-492.
[Vitali 2008a] Vitali, J.; Colaneri, M.J.; Kantrowitz, E. Crystal structure of the catalytic trimer of Methanococcus jannaschii aspartate transcarbamoylase (2008), Proteins, 71, 1324-1334.
[Zhang 2009] Zhang, P.; Martin, P.D.; Purcarea, C.; Vaishnav, A.; Brunzelle, J.S.; Fernando, R.; Guy-Evans, H.I.; Evans, D.R.; Edwards, B.F. Dihydroorotase from the hyperthermophile Aquifex aeolicus is activated by stoichiometric association with aspartate transcarbamoylase and forms a one-pot reactor for pyrimidine biosynthesis (2009), Biochemistry, 48, 766-778.
[Santiago 2008] Santiago, M.; West, T. Regulation of aspartate transcarbamoylase activity in Pseudomonas putida biovar B (2008), Res. J. Microbiol., 3, 331-335.
[Vitali 2012] Vitali, J.; Singh, A.K.; Soares, A.S.; Colaneri, M.J. Structure of the catalytic chain of Methanococcus jannaschii aspartate transcarbamoylase in a hexagonal crystal form: insights into the path of carbamoyl phosphate to the active site of the enzyme (2012), Acta Crystallogr. Sect. F, 68, 527-534.
[Vitali 2000] Vitali, J.; Vorobyova, T.; Webster, G.; Kantrowitz, E.R. Crystallization and structure determination of the catalytic trimer of Methanococcus jannaschii aspartate transcarbamoylase (2000), Acta Crystallogr. Sect. D, 56, 1061-1063.
[Vitali 2008b] Vitali, J.; Colaneri, M.J. Structure of the catalytic trimer of Methanococcus jannaschii aspartate transcarbamoylase in an orthorhombic crystal form (2008), Acta Crystallogr. Sect. F, 64, 776-780.
[Sato 2015] Sato, T.; Akasu, H.; Shimono, W.; Matsu, C.; Fujiwara, Y.; Shibagaki, Y.; Heard, J.J.; Tamanoi, F.; Hattori, S. Rheb protein binds CAD (carbamoyl-phosphate synthetase 2, aspartate transcarbamoylase, and dihydroorotase) protein in a GTP- and effector domain-dependent manner and influences its cellular localization and carbamoyl-phosphate synthetase (CPSase) activity (2015), J. Biol. Chem., 290, 1096-1105.
[Evans 2014] Evans, H.G.; Fernando, R.; Vaishnav, A.; Kotichukkala, M.; Heyl, D.; Hachem, F.; Brunzelle, J.S.; Edwards, B.F.; Evans, D.R. Intersubunit communication in the dihydroorotase-aspartate transcarbamoylase complex of Aquifex aeolicus (2014), Protein Sci., 23, 100-109.
[Lunev 2016] Lunev, S.; Bosch, S.S.; Batista, F.d.e. .A.; Wrenger, C.; Groves, M.R. Crystal structure of truncated aspartate transcarbamoylase from Plasmodium falciparum (2016), Acta Crystallogr. Sect. F, 72, 523-533 .
[Lunev 2018] Lunev, S.; Bosch, S.S.; Batista, F.A.; Wang, C.; Li, J.; Linzke, M.; Kruithof, P.; Chamoun, G.; Doemling, A.S.S.; Wrenger, C.; Groves, M.R. Identification of a non-competitive inhibitor of Plasmodium falciparum aspartate transcarbamoylase (2018), Biochem. Biophys. Res. Commun., 497, 835-842 .
[Balbaa 2016] Balbaa, M.; Hammoud, R.; Yusef, H. Comparative study of the inhibition of E. coli and murine aspartate transcarbamylase by phenobarbital analogues (2016), Lett. Drug Des. Discov., 13, 276-281 .